MNXR165000: reaction in the MetaNetX namespace

Reaction: aldehydo-2-deoxy-D-ribose + a purine nucleobase = a 2'-deoxyribonucleoside + H2O
Not balanced or not checked.
Compounds:
- aldehydo-2-deoxy-D-ribose (MNXM1371288; chebi:28816), C5H10O4, charge 0, SMILES O=CC[C@H](O)[C@H](O)CO
- a purine nucleobase (MNXM79744; chebi:26386), C5H3N4*2, charge 0, SMILES [*]C1=NC2=C(N=CN2)C(=[*])N1
- a 2'-deoxyribonucleoside (MNXM734511; chebi:18274), C5H9O3*, charge 0, SMILES [*][C@H]1C[C@H](O)[C@@H](CO)O1
- H2O (WATER; mnx:WATER), H2O, charge 0, SMILES [H]O[H]
EC numbers: 3.2.2.M2

The same reaction in each source database:
- MetaCyc RXN-20658: a purine 2'-deoxyribonucleoside + H2O => a purine base + 2-deoxy-D-ribose
